7,8-Duhydro-D-neopterin (cpd29983) in ModelSEED biochemistry

Formed in:
- 2 H2O + Dihydroneopterin phosphate <=> Phosphate + PPi + 7,8-Duhydro-D-neopterin (rxn33970, EC 3.6.1.-)
Consumed in:
- 7,8-Duhydro-D-neopterin <=> 6-hydroxymethyl dihydropterin + Glycerose (rxn33971, EC 4.1.2.25)